# Clopidogrel bisulfate (USP)
KEGG drug D00769
Also called: Clopidogrel sulfate (JP19); Clopidogrel sulfate tablets (JP19); Clopidogrel hydrogen sulphate; Isocover (TN); Plavix (TN)

[Properties]
Formula: C16H16ClNO2S. H2SO4
Exact mass: 419.0264
Mol weight: 419.90

[Efficacy]
Anticoagulant, Platelet aggregation inhibitor, Purinergic receptor P2Y12 antagonist

[Diseases]
Myocardial infarction

[Targets]
P2RY12

[Pathways of the targets]
Platelet activation (hsa04611)

[Metabolism]
Enzyme: CYP2C19; CYP3A4, CYP1A2, CYP2B6

[Interactions]
CYP inhibition: CYP2C8

[Class]
Blood modifier agent
DG01950  Antithrombotic agent
DG01712  Antiplatelet agent
DG01808  Thienopyridine
DG01809  P2Y12 receptor antagonist
DG01808  Thienopyridine
Metabolizing enzyme substrate
DG01892  CYP1A2 substrate
DG02919  CYP2B6 substrate
DG01639  CYP2C19 substrate
DG01633  CYP3A/CYP3A4 substrate
DG02913  CYP3A4 substrate
Metabolizing enzyme inhibitor
DG01641  CYP2C8 inhibitor

[Products]
CLOPIDOGREL (A-S Medication Solutions), CLOPIDOGREL (A-S Medication Solutions), CLOPIDOGREL (A-S Medication Solutions), CLOPIDOGREL (A-S Medication Solutions), CLOPIDOGREL (A-S Medication Solutions), CLOPIDOGREL (A-S Medication Solutions), CLOPIDOGREL (A-S Medication Solutions), CLOPIDOGREL (American Health Packaging), CLOPIDOGREL (Amneal Pharmaceuticals LLC), CLOPIDOGREL (Aphena Pharma Solutions - Tennessee), CLOPIDOGREL (Apotex Corp.), CLOPIDOGREL (Ascend Laboratories), CLOPIDOGREL (Aurobindo Pharma Limited), CLOPIDOGREL (AvPAK), CLOPIDOGREL (Bryant Ranch Prepack), CLOPIDOGREL (Bryant Ranch Prepack), CLOPIDOGREL (Camber Pharmaceuticals), CLOPIDOGREL (Cardinal Health 107), CLOPIDOGREL (Legacy Pharmaceutical Packaging), CLOPIDOGREL (Macleods Pharmaceuticals Limited), CLOPIDOGREL (Major Pharmaceuticals), CLOPIDOGREL (NorthStar RxLLC), CLOPIDOGREL (Novadoz Pharmaceuticals LLC), CLOPIDOGREL (NuCare Pharmaceuticals), CLOPIDOGREL (NuCare Pharmaceuticals), CLOPIDOGREL (NuCare Pharmaceuticals), CLOPIDOGREL (PD-Rx Pharmaceuticals), CLOPIDOGREL (Preferred Pharmaceuticals), CLOPIDOGREL (Proficient Rx LP), CLOPIDOGREL (Proficient Rx LP), CLOPIDOGREL (Proficient Rx LP), CLOPIDOGREL (REMEDYREPACK), CLOPIDOGREL (REMEDYREPACK), CLOPIDOGREL (Redpharm Drug), CLOPIDOGREL (Teva Pharmaceuticals USA), CLOPIDOGREL (Torrent Pharmaceuticals Limited), CLOPIDOGREL (Vensun Pharmaceuticals), CLOPIDOGREL (Westminster Pharmaceuticals), CLOPIDOGREL BISULFATE (Bryant Ranch Prepack), CLOPIDOGREL BISULFATE (Bryant Ranch Prepack), CLOPIDOGREL BISULFATE (Dr.Reddy's Laboratories Limited), CLOPIDOGREL BISULFATE (Dr.Reddy's Laboratories Limited), CLOPIDOGREL BISULFATE (Dr.Reddy's Laboratories), CLOPIDOGREL BISULFATE (McKesson Corporation dba SKY Packaging), CLOPIDOGREL BISULFATE (NCS HealthCare of KY), CLOPIDOGREL BISULFATE (NuCare Pharmaceuticals), CLOPIDOGREL BISULFATE (PD-Rx Pharmaceuticals), CLOPIDOGREL BISULFATE (Preferred Pharmaceuticals), CLOPIDOGREL BISULFATE (Proficient Rx LP), CLOPIDOGREL BISULFATE (Quallent Pharmaceuticals Health LLC), CLOPIDOGREL BISULFATE (Quallent Pharmaceuticals Health LLC), CLOPIDOGREL BISULFATE (RADHA PHARMACEUTICALS), CLOPIDOGREL BISULFATE (REMEDYREPACK), CLOPIDOGREL BISULFATE (REMEDYREPACK), CLOPIDOGREL BISULFATE (ScieGen Pharmaceuticals), CLOPIDOGREL BISULFATE (Sun Pharmaceutical Industries)

[Classification]
Anatomical Therapeutic Chemical (ATC) classification > B BLOOD AND BLOOD FORMING ORGANS > B01 ANTITHROMBOTIC AGENTS > B01A ANTITHROMBOTIC AGENTS > B01AC Platelet aggregation inhibitors excl. heparin > B01AC04 Clopidogrel
USP drug classification > Blood Products and Modifiers > Platelet Modifying Agents > Adenosine Diphosphate P2Y12 Inhibitors > Clopidogrel
Therapeutic category of drugs in Japan > 3  Agents affecting metabolism > 33  Blood and body fluid agents > 339  Miscellaneous > 3399  Others
Drug groups > Blood modifier agent > DG01950  Antithrombotic agent > DG01712  Antiplatelet agent > DG01808  Thienopyridine > DG00155  Clopidogrel
Drug groups > Blood modifier agent > DG01809  P2Y12 receptor antagonist > DG01808  Thienopyridine > DG00155  Clopidogrel
Drug groups > Metabolizing enzyme substrate > DG01892  CYP1A2 substrate > DG00155  Clopidogrel
Drug groups > Metabolizing enzyme substrate > DG02919  CYP2B6 substrate > DG00155  Clopidogrel
Drug groups > Metabolizing enzyme substrate > DG01639  CYP2C19 substrate > DG00155  Clopidogrel
Drug groups > Metabolizing enzyme substrate > DG01633  CYP3A/CYP3A4 substrate > DG02913  CYP3A4 substrate > DG00155  Clopidogrel
Drug groups > Metabolizing enzyme inhibitor > DG01641  CYP2C8 inhibitor > DG00155  Clopidogrel
Target-based classification of drugs > G Protein-coupled receptors > Rhodopsin family > Purine / pyrimidine > P2RY12
Drugs listed in the Japanese Pharmacopoeia > Chemicals
New drug approvals in Europe [br08329.html] > European public assessment reports (EPAR) authorised medicine
New drug approvals in Japan [br08318.html] > Drugs with new active ingredients
Drug metabolizing enzymes and transporters [br08309.html] > Drug metabolizing enzymes
Pharmacogenomic biomarkers [br08341.html] > Polymorphisms and mutations affecting drug response

[Comment]
Thienopyridine derivative
CYP2C19 poor metabolizer status is associated with diminished response to Clopidogrel.
Therapeutic category: 3399
ATC code: B01AC04
Chemical structure group: DG00155
Product (DG00155): D00769<JP/US>
Product (mixture): D10513<JP>

[Cross-references]
CAS: 120202-66-6
PubChem: 7847834
ChEBI: 3759
LigandBox: D00769
